mitochondrial respiratory chain complex II assembly (Dmel)
GO-CAM causal activity model. Organism: Drosophila melanogaster.
There is no SDHAF1 ortholog in Dmel. CG15283 is the testis paralog of Sirup (SDHAF4) CG14757 is the testis paralog of CG12895 (SDHAF2)

Steps, upstream to downstream:
1. activity of CG12895
   input: SdhA [GO_REF:0000024]
   occurs in: mitochondrion [GO_REF:0000024]
   part of: mitochondrial respiratory chain complex II assembly [GO_REF:0000024]
   is constitutively upstream of step 2 (Sirup activity)

2. activity of Sirup [sequence similarity: GO_REF:0000024]
   input: SdhA
   occurs in: mitochondrion [GO_REF:0000024]
   part of: mitochondrial respiratory chain complex II assembly [PMID 24954416]
   is constitutively upstream of step 3 (Sdhaf3 activity) [sequence similarity: GO_REF:0000024]

3. activity of Sdhaf3 [mutant phenotype: PMID 24954417]
   input: SdhB
   occurs in: mitochondrial matrix [GO_REF:0000024]
   part of: mitochondrial respiratory chain complex II assembly [PMID 24954417]
   is constitutively upstream of step 4 (respiratory chain complex II (succinate dehydrogenase) succinate dehydrogenase (quinone) activity)

4. succinate dehydrogenase (quinone) activity, enabled by respiratory chain complex II (succinate dehydrogenase) (made of SdhA, SdhB, SdhC, SdhD)
   occurs in: mitochondrial inner membrane [PMID 15693940]
   part of: mitochondrial electron transport, succinate to ubiquinone [PMID 15693940]

Gene products: CG12895, SdhA, SdhB, SdhC, SdhD, Sdhaf3, Sirup